keto-meroacid-2-mycolate (cpd16951) in ModelSEED biochemistry

formula C84H163O4, charge -1, mass 1235.0

Formed in:
- H2O + carboxy hexacosanoyl-CoA + keto-meroacid-2-AMP <=> CoA + CO2 + AMP + keto-meroacid-2-mycolate (rxn13516)
Consumed in:
- keto-meroacid-2-mycolate <=> mycolate compounds (all) (rxn13506)
- H+ + keto-meroacid-2-mycolate + Polyprenyl-mannose <=> H2O + keto-meroacid-2-mycolate-ppm (rxn13529)